Relations of Homo sapiens SMG1P1 in Comparative Toxicogenomics Database, through Pathway Commons

SMG1P1 is affected by 17beta-estradiol [PMID 31614463]; Zinc deficiency [PMID 18593933]; acrylamide [PMID 32763439]; doxorubicin [PMID 29803840]; leflunomide [PMID 28988120]; sodium arsenite [PMID 25493608]; sunitinib [PMID 31533062]; temozolomide [PMID 31758290]; tungsten molecular entity [PMID 28666766].